References for The Lasalocid A or X-537A Ionophore (Lasalocid) Family (TC 2.B.14)

Eanes, E.D. and J.L. Costa. (1983). X-537A ionophore-mediated calcium transport and calcium phosphate formation in Pressman cells. Calcif Tissue Int 35: 250-257.
Ito, S., Y. Nakazato, and A. Ohga. (1978). The effect of the ionophores X-537A and A23187 on the noradrenaline output from peripheral adrenergic neurones in the presence of various divalent cations. Br J Pharmacol 62: 91-98.
Painter, G.R., R. Pollack, and B.C. Pressman. (1982). Conformational dynamics of the carboxylic ionophore lasalocid A underlying cation complexation-decomplexation and membrane transport. Biochemistry 21: 5613-5620.